RHEA:85871: L-alanyl-tRNA(Ala) + H2O = tRNA(Ala) + L-alanine + H(+)

Left side:
- L-alanyl-tRNA(Ala): GENERIC:9923; reactive part 3'-(L-alanyl)adenylyl group (CHEBI:78497)
- H2O [water]: CHEBI:15377; formula H2O, charge 0; SMILES O
Right side:
- tRNA(Ala): GENERIC:9657; reactive part AMP 3'-end residue (CHEBI:78442)
- L-alanine [L-alanine zwitterion]: CHEBI:57972; formula C3H7NO2, charge 0; SMILES C[C@H]([NH3+])C(=O)[O-]
- H(+) [hydron]: CHEBI:15378; formula H, charge 1; SMILES [H+]
Reaction SMILES (left to right): *P(=O)([O-])OC[C@H]1O[C@@H](N2C=NC3=C(N)N=CN=C32)[C@H](O)[C@@H]1OC(=O)[C@H](C)[NH3+].[H]O[H]>>*P(=O)([O-])OC[C@H]1O[C@@H](N2C=NC3=C(N)N=CN=C32)[C@H](O)[C@@H]1O.C[C@H]([NH3+])C(=O)[O-].[H+]
Status: approved, chemically balanced.

Enzymes curated in Swiss-Prot (2 proteins, 1 organisms):
- Trypanosoma brucei brucei (strain 927/4 GUTat10.1): Tb10.70.6810, Multi-aminoacyl-tRNA synthetase complex-associated protein 3 (Q38CB5; experimental; PMID:39081885); Tb07.22O10.390, Multi-aminoacyl-tRNA synthetase complex-associated protein 1 (Q57XN4; experimental; PMID:40274265)

Literature: PMID:40274265
